MTX3 (Homo sapiens): relations recorded in Comparative Toxicogenomics Database
Gene-to-gene relations here were derived automatically, often by joining two papers through a shared chemical. They need not mean that one gene acts on the other.

MTX3 is affected by CGP 52608 [PMID 28238834]; FR900359 [PMID 37730182]; N(alpha)-methyl-L-tryptophan [PMID 31054353]; Resveratrol [PMID 23557933]; alpha phellandrene [PMID 25075043]; aristolochic acid A [PMID 33212167]; bisphenol A [PMID 33376534]; cadmium atom [PMID 35301059]; folic acid [PMID 21867686]; leflunomide [PMID 28988120, 29427785]; paracetamol [PMID 25704631, 33387578]; perfluorooctane-1-sulfonic acid [PMID 27153767]; perfluorooctanoic acid [PMID 26879310]; sodium arsenite [PMID 29301061, 29361514]; sunitinib [PMID 31533062]; thapsigargin [PMID 29453283]; tunicamycin [PMID 29453283]; valproic acid [PMID 23179753, 25979313, 29154799].
MTX3 is in a complex with RORA.